Ligand: LEAP2
Organism: Homo sapiens
Protein name: Liver-expressed antimicrobial peptide 2

Receptors in cell-cell communication lists:
1. GHSR (Growth hormone secretagogue receptor type 1): listed by CellPhoneDB (via LIANA), Cellinker (via LIANA), ConnectomeDB2025, LIANA consensus, NicheNet v2, connectomeDB2020; secreted ligand; PMID 29233536
2. GHRL (Appetite-regulating hormone): listed by OmniPath ligrecextra; inhibition